Level of organisation: Cellular
Cell type: eukaryotic cell
Component: process increased circulating total protein level (MP:0005568), object sterol regulatory element-binding protein 2 (PR:000015612), action increased
Upstream events: Decreased, insulin-induced gene 1 (INSIG1) protein activity
Downstream events: Increased, cholesterol synthesis enzymes; Increased, protein expression of proprotein convertase subtilisin/kexin type 9 (PCSK9)
Taxa (evidence): mammals (high)
Life stages: All life stages (moderate)
Sex: Unspecific (high)

Name: Increased, Sterol Regulatory Element Binding Protein 2 (SREBP2) protein expression
Key event 2269, AOP-Wiki

Part of:
- Activation, Pregnane-X receptor, NR1I2 leads to increased plasma low-density lipoprotein (LDL) cholesterol via increased cholesterol synthesis (AOP 545, as key event)
- Activation, Pregnane-X receptor, NR1I2 leads to increased plasma low-density lipoprotein (LDL) cholesterol via increased PCSK9 protein expression (AOP 548, as key event)

How it works:
Sterol Regulatory Element Binding Transcription Protein 2 (SREBP2) is synthesized as an inactive precursor protein, with inactive form located in the endoplasmic reticulum membrane (Horton et al. 2002). SREBP2 has an important role in lipid synthesis regulation. At low cholesterol levels, insulin-induced gene 1 (INSIG1) has lower binding affinity for SREBP cleavage-activating protein (SCAP), allowing free SCAP to bind to Coat Protein Complex II (COPII; Ouyang et al. 2020). The SCAP-COPII complex enables Sterol Regulatory Element Binding Proteins (SREBPs) to move through the endoplasmic reticulum to the Golgi, where membrane-bound transcription factor site-1-protease (S1P) and site-2-protease (S2P) enable proteolytic processing that allows SREBPs to enter the nucleus (Yabe et al. 2022; Yang et al. 2022). In the nucleus, SREBP2 increases gene expression for enzymes involved in the mevalonate pathway of cholesterol synthesis (Sakakura et al. 2001; Ouyang et al. 2020; Itkonen et al., 2023) including not only rate-limited enzymes including 3-hydroxy-3-methylglutarylcoenzyme (HMGCR) (Sakakura et al. 2001; Itkonen et al. 2023) but many enzymes in the pathway: mevalonate kinase, mevalonate pyrophosphate decarboxylase, isopentenyl phosphate isomerase, geranylgeranyl pyrophosphate synthase, farnesyl pyrophosphate synthase, squalene synthase, squalene epoxidase, lanosterol synthase, lanosterol demethylase, and 7-dehydro-cholesterol reductase (Sakakura et al. 2001; Horton et al. 2002). At high cholesterol levels, INSIG1 binds to SCAP, competitively inhibiting the ability of SCAP to bind to COPII (Ouyang et al. 2020). SREBPs are retained in the endoplasmic reticulum rather than being transferred to the Golgi, reducing levels of cholesterol synthesis (Ouyang et al. 2020; Itkonen et al., 2023).

How it is measured or detected:
Real time PCR can be used to measure SREBP2 transcript abundance, which is an indirect – and only semi-quantitative indicator of SREBP2 protein abundance. SREBP2 protein can be measured via Western blotting or enzyme immunoassay.

Taxonomic applicability:
Life Stage: All life stages.
Sex: Applies to both males and females.
Taxonomic: Primarily studied in humans and laboratory rodents.

References:
Horton, J.D., Goldstein, J.L., and Brown, M.S. 2002. SREBPs: activators of the complete program of cholesterol and fatty acid synthesis in the liver. The Journal of Clinical Investigation (109)9: 1125-1131.
Itkonen, A., Hakkola, J., and Rysa, J. 2023. Adverse outcome pathway for pregnane X receptor‑induced hypercholesterolemia. Archives of Toxicology 97: 2861–2877.
Ouyang, S., Mo, Z., Sun, S., Yin, K., and Lv, Y. 2020. Emerging role of Insig-1 in lipid metabolism and lipid disorders. Clinica Chimica Acta 508: 206–212.
Sakakura, Y., Shimano, H., Sone, H., Takahashi, A., Inoue, K., Toyshima, H., Suzuki, S. and Yamada, N. 2001. Sterol regulatory element-binding proteins induce an entire pathway of cholesterol synthesis. Biochemical and Biophysical Research Communications 286: 176–183.
Yabe, D., Brown, M.S., and Goldstein, J.L. 2002. Insig-2, a second endoplasmic reticulum protein that binds SCAP and blocks export of sterol regulatory element-binding proteins. Proceedings of the National Academy of Sciences 99(20): 12753–12758.
Yang, T., Espenshade, P.J., Wright, M.E., Yabe, D., Gong, Y., Aebersold, R., Goldstein, J.L., and Brown, M.S. 2002. Crucial step in cholesterol homeostasis: sterols promote binding of SCAP to INSIG-1, a membrane protein that facilitates retention of SREBPs in ER. Cell 110: 489–500.
NOTE: Italics indicate edits from John Frisch October 2024.